Organism: Homo sapiens
Source: UniProt tissue, tissue

Members (3):
1. CHST12, GPCPD1, MYH10

Category: Spinal chord